# Lacidipine (USAN/INN)
KEGG drug D04657
Also called: Motens (TN)

Properties:
Formula: C26H33NO6
Exact mass: 455.2308
Mol weight: 455.54

Efficacy:
Antihypertensive, Calcium channel blocker

Targets:
CACNA1-L

Pathways of the targets:
Calcium signaling pathway (hsa04020)
Cardiac muscle contraction (hsa04260)
Adrenergic signaling in cardiomyocytes (hsa04261)
Vascular smooth muscle contraction (hsa04270)

Class:
Cardiovascular agent
DG01575  Calcium channel blocker
DG01496  Calcium channel L type blocker
DG03231  Antihypertensive
DG01928  Dihydropyridine calcium channel blocker

Classification:
Anatomical Therapeutic Chemical (ATC) classification > C CARDIOVASCULAR SYSTEM > C08 CALCIUM CHANNEL BLOCKERS > C08C SELECTIVE CALCIUM CHANNEL BLOCKERS WITH MAINLY VASCULAR EFFECTS > C08CA Dihydropyridine derivatives > C08CA09 Lacidipine
Drug groups > Cardiovascular agent > DG01575  Calcium channel blocker > DG01496  Calcium channel L type blocker
Drug groups > Cardiovascular agent > DG03231  Antihypertensive > DG01928  Dihydropyridine calcium channel blocker
Target-based classification of drugs > Ion channels > Voltage-gated ion channels > Calcium channels > CACNA1-L

Comment:
Dihydropyridine derivative
ATC code: C08CA09

Cross-references:
CAS: 103890-78-4
PubChem: 47206500
LigandBox: D04657
NIKKAJI: J325.878E
